Organism: Clostridium perfringens ATCC 13124
Source: RegPrecise 3
Regulator type: RNA regulatory element
Size: 8 genes in 4 operons
Method: comparative genomics reconstruction; positions are relative to the first gene's start codon

Regulated operons:
- cysK-cysE. Element: GATAAATGTTGTGAT... at -281 (score 109.7). Genes: cysK (CPF_1529): Cysteine synthase (EC 2.5.1.47); cysE (CPF_1528): Serine acetyltransferase (EC 2.3.1.30).
- ubiG-mccB-mccA-luxS. Element: TAAATGCATTGAAAA... at -380 (score 131.4). Genes: ubiG (CPF_0168): SAM-dependent methlytransferase UbiG; mccB (CPF_0169): Cystathionine gamma-lyase (EC 4.4.1.1); mccA (CPF_0170): Cystathionine beta-synthase (EC 4.2.1.22); luxS (CPF_0171): S-ribosylhomocysteine lyase (EC 4.4.1.21).
- cysP1. Element: GAAAAGCTGTGATTA... at -331 (score 67.6). Genes: cysP1 (CPF_1223): Cystine uptake protein CysP.
- cysP2. Element: TAAATGCGTTGAAGA... at -376 (score 104.2). Genes: cysP2 (CPF_1191): Cystine uptake protein CysP.

Regulon: T-box(Cys) regulon
Biological process: Amino acid metabolism
Effector: Cys-tRNA
Regulator family: RF00230
Regulog: T-box(Cys) - Clostridiaceae
